1-hydroxycarotenoid 3,4-desaturase
Rhea reaction RHEA:30919

Enzyme classification: EC 1.3.99.27, 1-hydroxycarotenoid 3,4-desaturase
Equation: rhodopin + A = (3E)-3,4-didehydrorhodopin + AH2
Left side:
- rhodopin: CHEBI:35331; formula C40H58O, charge 0; SMILES CC(C)=CCC/C(C)=C/C=C/C(C)=C/C=C/C(C)=C/C=C/C=C(C)/C=C/C=C(C)/C=C/C=C(\C)CCCC(C)(C)O
- A [hydrogen acceptor]: CHEBI:13193; formula R, charge 0; SMILES *
Right side:
- (3E)-3,4-didehydrorhodopin: CHEBI:62481; formula C40H56O, charge 0; SMILES CC(C)=CCC/C(C)=C/C=C/C(C)=C/C=C/C(C)=C/C=C/C=C(C)/C=C/C=C(C)/C=C/C=C(C)/C=C/CC(C)(C)O
- AH2 [hydrogen donor]: CHEBI:17499; formula H2R, charge 0; SMILES [H]*[H]
Reaction SMILES (left to right): CC(C)=CCC/C(C)=C/C=C/C(C)=C/C=C/C(C)=C/C=C/C=C(C)/C=C/C=C(C)/C=C/C=C(\C)CCCC(C)(C)O.*>>CC(C)=CCC/C(C)=C/C=C/C(C)=C/C=C/C(C)=C/C=C/C=C(C)/C=C/C=C(C)/C=C/C=C(C)/C=C/CC(C)(C)O.[H]*[H]
Status: approved, chemically balanced.
Cross-references: MetaCyc RXN-11647; KEGG R07520

Enzymes curated in Swiss-Prot (5 proteins, 5 organisms):
- Cereibacter sphaeroides (strain ATCC 17023 / DSM 158 / JCM 6121 / CCUG 31486 / LMG 2827 / NBRC 12203 / NCIMB 8253 / ATH 2.4.1.) (Rhodobacter sphaeroides): crtD, Hydroxyneurosporene desaturase (Q01671; experimental; PMID:9393712)
- Flavobacterium sp. (strain P99-3): crtD, 1-hydroxycarotenoid 3,4-desaturase (Q7WT72; experimental; PMID:15251462)
- Rubrivivax gelatinosus (Rhodocyclus gelatinosus) (Rhodopseudomonas gelatinosa): crtD, Hydroxyneurosporene desaturase (Q9JPB5; experimental; PMID:10880364)
- Nonlabens dokdonensis (strain DSM 17205 / KCTC 12402 / DSW-6) (Donghaeana dokdonensis): crtD, 1-hydroxycarotenoid 3,4-desaturase (L7WC64; by similarity)
- Rhodobacter capsulatus (strain ATCC BAA-309 / NBRC 16581 / SB1003): crtD, Hydroxyneurosporene desaturase (P17059)

Literature: PMID:9393712, PMID:15251462, PMID:10880364
